Cd74
Organism: Mus musculus
Protein name: H-2 class II histocompatibility antigen gamma chain

Ligands in cell-cell communication lists:
1. App (Amyloid-beta precursor protein): listed by Baccin 2020, Cain 2020, CellChatDB v2, CellTalkDB, ConnectomeDB2025, LIANA mouse consensus, OmniPath ligrecextra, Skelly 2018; APP signalling; cell-cell contact; membrane ligand; curators' verdict: incorrect; PMID 19849849, 26227349, 39351084, 21832049
2. Mif (Macrophage migration inhibitory factor): listed by CellTalkDB, ConnectomeDB2025, NicheNet v1, OmniPath ligrecextra, Yuzwa 2016; inferred from the human pair; predicted; stimulation; PMID 30682543, 24760155, 22014447, 12782713, 26039541
3. Copa (Coatomer subunit alpha): listed by LIANA mouse consensus
4. Timp1 (Metalloproteinase inhibitor 1): listed by ConnectomeDB2025; inferred from the human pair; PMID 34391782